Possible Homo sapiens genes, matched automatically to the figure's text: FGF2, NODAL, BMP4, SMAD2, SMAD3, SMAD4, CTNNB1, SOX2, TERC, NANOG, WAS, SET, RAN, NES

Caption: Function analysis of the high-confidence functional lncRNAs. (A) The distribution for the enrichment of important pathways. (B) Detailed information on the enrichment of each high-confidence functional lncRNAs for the four hESC-related pathways, where the colors represent the significance of the enrichment and the sizes represent their number of overlapping genes. (C) Flowchart of processing and the results of analysis of HCFun_lncs based on correlations of expressions with important genes of the hsa04550 pathway (signaling pathway regulating the pluripotency of stem cells), as well as the result of a random control group. Their enrichment scores and normalized enrichment scores have been marked. The right side showed the results of the random control group
Paper: FunlncModel: integrating multi-omic features from upstream and downstream regulatory networks into a machine learning framework to identify functional lncRNAs. Yan-Yu Li, et al. Brief Bioinform. 2025 Jan;26(1). PMC11601888, F4
Pathway figure: Function analysis of the high-confidence functional lncRNAs
